Pathway figure: Suggested catalytic pathway for CO2 reduction
Paper: PMC12481243
